One subsystem of Pseudomonas aeruginosa UCBPP-PA14 (BioModels MODEL2106110001), a genome-scale metabolic model of Pseudomonas aeruginosa UCBPP-PA14: 1 reaction and 1 gene.

1. Glucose-1-phosphate thymidylyltransferase, EC 2.7.7.24, 2.7.7.33
   Glucose-1-phosphate + TTP <-> PPi + dTDPglucose  (cytosol)
   Genes: rmlA

Subsystem: Metabolism of terpenoids and polyketides